Metabolic pathway and function of HDL
Association between Mycoplasma pneumoniae infection, high‑density lipoprotein metabolism and cardiovascular health (Review). Tao Shen, et al. Biomed Rep. 2024 Mar;20(3). PMC10865299, F3

Metabolic pathway and function of HDL. Adapted from (40). ApoA1 and pre-β HDL are the precursor of mature HDL. The liver and kidney are the metabolic site of HDL. The function of HDL is to transport cholesterol from peripheral tissues to the liver for disposal, to steroidogenic tissues for generation of hormone; HDL, high-density lipoprotein; ecto-F1-ATPase, ectopic cell surface F1-ATP synthase; SR-B1, scavenger receptor class B type 1; Apo, apolipoprotein; ABCA1, ATP-binding cassette transporter A1; EL, endothelial lipase; HL, hepatic lipase; RCT, reverse cholesterol transport; CETP, cholesteryl ester transfer protein; VLDL, very low density lipoprotein

Text mining of the figure suggests these Homo sapiens genes: DNAH8, ABCA1, APOA1, HSD11B1, ALB, APOA2, APOE, CLU, SMN1, SEMA6A, PARTICL
